Emerging role of coagulation proteases in kidney disease
The emerging role of coagulation proteases in kidney disease. Thati Madhusudhan, et al. Nat Rev Nephrol. ;12(2):94-109. PMC4933505, F1

The tissue factor (TF) and contact activation pathways lead to a common pathway that generates thrombin. In the tissue factor pathway, tissue injury or inflammatory cytokines induce cell-surface expression of TF. The TF/FVIIa complex activates FX, which converts FII to thrombin. In the contact activation pathway, negatively charged surfaces (such as phospholipids and polyphosphates from activated platelets) activate FXII, initiating a cascade leading to FX activation and thrombin generation. Thrombin triggers formation of blood clots, provides feed-back amplification or inhibition of the coagulation activation process and engages in receptor-dependent signalling. Localization of the coagulation cascade to cell surfaces ensures a spatial constraint on thrombin generation. Feed-back amplification is provided by activation of the non-catalytic cofactors FV and FVIII, platelet activation and thrombin-mediated activation of FXI. Excess coagulation activation is averted through several anticoagulant mechanisms, including inhibition of the TF/FVIIa/FXa complex by tissue factor pathway inhibitor (TFPI), inhibition of several coagulation factors by antithrombin (AT) and proteolytic inactivation of FVa and FVIIIa by activated protein C (aPC). As aPC is generated by the FIIa/thrombomodulin complex on undisturbed endothelial cells, local generation of FIIa following endothelial or vascular injury triggers aPC formation in a spatially and temporally limited fashion. Thrombin, aPC and other coagulation proteases interact with protease activated receptors, initiating cellular signalling that regulates inflammation and tissue remodelling. a, activated; F, factor; PC, protein C.

Candidate Homo sapiens genes, from OCR of the figure and alias matching: TF, TFPI, APC, F2, PC
